argininosuccinate lyase (Argininosuccinate lyase, argH, UniProt P11447)

Organism: Escherichia coli K-12
EC: 4.3.2.1

Function:
Involved in argininosuccinate lyase activity. 2-(N(omega)-L-arginino)succinate = fumarate + L-arginine.

Reactions catalysed:
Argininosuccinic acid => Fumaric acid + L-Arginine